Curated chemical-gene interactions, Comparative Toxicogenomics Database
Organism: Rattus norvegicus

Interactions in context:
- [the compound co-treated with the compound 24-acetate co-treated with alisol B co-treated with alisol B 23-acetate co-treated with alisol C 23-acetate co-treated with alisol F co-treated with alisol F 24-acetate] results in decreased expression of ARRDC3 mRNA (PMID 33035272)
- [the compound co-treated with the compound 24-acetate co-treated with alisol B co-treated with alisol B 23-acetate co-treated with alisol C 23-acetate co-treated with alisol F co-treated with alisol F 24-acetate] results in increased expression of CHAC1 mRNA (PMID 33035272)
- [the compound co-treated with the compound 24-acetate co-treated with alisol B co-treated with alisol B 23-acetate co-treated with alisol C 23-acetate co-treated with alisol F co-treated with alisol F 24-acetate] results in decreased expression of CYP4A2 mRNA (PMID 33035272)
- [the compound co-treated with the compound 24-acetate co-treated with alisol B co-treated with alisol B 23-acetate co-treated with alisol C 23-acetate co-treated with alisol F co-treated with alisol F 24-acetate] results in increased expression of FABP12 mRNA (PMID 33035272)
- [the compound co-treated with the compound 24-acetate co-treated with alisol B co-treated with alisol B 23-acetate co-treated with alisol C 23-acetate co-treated with alisol F co-treated with alisol F 24-acetate] results in increased expression of FAM13A mRNA (PMID 33035272)
- [the compound co-treated with the compound 24-acetate co-treated with alisol B co-treated with alisol B 23-acetate co-treated with alisol C 23-acetate co-treated with alisol F co-treated with alisol F 24-acetate] results in decreased expression of GGT1 mRNA (PMID 33035272)
- [the compound co-treated with the compound 24-acetate co-treated with alisol B co-treated with alisol B 23-acetate co-treated with alisol C 23-acetate co-treated with alisol F co-treated with alisol F 24-acetate] results in increased expression of GREB1L mRNA (PMID 33035272)
- [the compound co-treated with the compound 24-acetate co-treated with alisol B co-treated with alisol B 23-acetate co-treated with alisol C 23-acetate co-treated with alisol F co-treated with alisol F 24-acetate] results in increased expression of HBA-A3 mRNA (PMID 33035272)
- [the compound co-treated with the compound 24-acetate co-treated with alisol B co-treated with alisol B 23-acetate co-treated with alisol C 23-acetate co-treated with alisol F co-treated with alisol F 24-acetate] results in increased expression of INSIG1 mRNA (PMID 33035272)
- [the compound co-treated with the compound 24-acetate co-treated with alisol B co-treated with alisol B 23-acetate co-treated with alisol C 23-acetate co-treated with alisol F co-treated with alisol F 24-acetate] results in decreased expression of KRT20 mRNA (PMID 33035272)
- [the compound co-treated with the compound 24-acetate co-treated with alisol B co-treated with alisol B 23-acetate co-treated with alisol C 23-acetate co-treated with alisol F co-treated with alisol F 24-acetate] results in decreased expression of LOX mRNA (PMID 33035272)
- [the compound co-treated with the compound 24-acetate co-treated with alisol B co-treated with alisol B 23-acetate co-treated with alisol C 23-acetate co-treated with alisol F co-treated with alisol F 24-acetate] results in increased expression of MAPK7 mRNA (PMID 33035272)
- [the compound co-treated with the compound 24-acetate co-treated with alisol B co-treated with alisol B 23-acetate co-treated with alisol C 23-acetate co-treated with alisol F co-treated with alisol F 24-acetate] results in increased expression of MCPT10 mRNA (PMID 33035272)
- [the compound co-treated with the compound 24-acetate co-treated with alisol B co-treated with alisol B 23-acetate co-treated with alisol C 23-acetate co-treated with alisol F co-treated with alisol F 24-acetate] results in increased expression of MPP7 mRNA (PMID 33035272)
- [the compound co-treated with the compound 24-acetate co-treated with alisol B co-treated with alisol B 23-acetate co-treated with alisol C 23-acetate co-treated with alisol F co-treated with alisol F 24-acetate] results in decreased expression of MYBL1 mRNA (PMID 33035272)
- [the compound co-treated with the compound 24-acetate co-treated with alisol B co-treated with alisol B 23-acetate co-treated with alisol C 23-acetate co-treated with alisol F co-treated with alisol F 24-acetate] results in increased expression of NOCT mRNA (PMID 33035272)
- [the compound co-treated with the compound 24-acetate co-treated with alisol B co-treated with alisol B 23-acetate co-treated with alisol C 23-acetate co-treated with alisol F co-treated with alisol F 24-acetate] results in decreased expression of NR1D1 mRNA (PMID 33035272)
- [the compound co-treated with the compound 24-acetate co-treated with alisol B co-treated with alisol B 23-acetate co-treated with alisol C 23-acetate co-treated with alisol F co-treated with alisol F 24-acetate] results in decreased expression of S100A9 mRNA (PMID 33035272)
- [the compound co-treated with the compound 24-acetate co-treated with alisol B co-treated with alisol B 23-acetate co-treated with alisol C 23-acetate co-treated with alisol F co-treated with alisol F 24-acetate] results in decreased expression of VXN mRNA (PMID 33035272)

Effects on cell and tissue processes:
- [[the compound co-treated with the compound 24-acetate co-treated with alisol B co-treated with alisol B 23-acetate co-treated with alisol C 23-acetate co-treated with alisol F co-treated with alisol F 24-acetate] results in increased negative regulation of cholesterol biosynthetic process] which results in decreased abundance of Cholesterol, in Serum (PMID 33035272)
- [[the compound co-treated with the compound 24-acetate co-treated with alisol B co-treated with alisol B 23-acetate co-treated with alisol C 23-acetate co-treated with alisol F co-treated with alisol F 24-acetate] results in increased negative regulation of cholesterol biosynthetic process] which results in decreased abundance of Cholesterol, LDL, in Serum (PMID 33035272)

Compound: alisol A (MeSH C000050)
